6-carboxydemethylmenaquinol-6 (cpd47561) in ModelSEED biochemistry

formula C41H55O4, charge -1, mass 611.883; SMILES CC(C)=CCC/C(C)=C/CC/C(C)=C/CC/C(C)=C/CC/C(C)=C/CC/C(C)=C/Cc1cc(O)c2ccc(C(=O)[O-])cc2c1O; InChIKey AFLBTLBIGAMOTF-LVYXLONPSA-M

MetaCyc CPD-24833

Formed in:
- all-trans-Hexaprenyl diphosphate + 1,4-Dihydroxy-6-naphthoate => PPi + 6-carboxydemethylmenaquinol-6 (rxn57229)
Consumed in:
- H+ + 6-carboxydemethylmenaquinol-6 => CO2 + DMKH2-6 (rxn57053)